Complement and coagulation genes are differentially expressed in head kidney samples between A
Unravelling turbot (Scophthalmus maximus) resistance to Aeromonas salmonicida: transcriptomic insights from two full-sibling families with divergent susceptibility. Patricia Pereiro, et al. Front Immunol. 2024;15(NA). PMC11659141, F4

Complement and coagulation genes are differentially expressed in head kidney samples between A. salmonicida-resistant and A. salmonicida-susceptible families. (A) Heatmap and (B) reference KEGG pathways representing the DEGs between both families under naïve conditions and involved in the complement and coagulation cascades. (C) Heatmap and (D) KEGG reference pathway representing the DEGs between both families at 24 hpi and involved in the “complement and coagulation cascades”. In the KEGG pathways, green indicates higher expression, and red indicates lower expression in the resistant family compared to that in the susceptible family

Text mining of the figure suggests these Homo sapiens genes: C3, C7, CD59, CS
